Pathway figure: Proteomics-Based Insights Into the SARS-CoV-2–Mediated COVID-19 Pandemic: A Review of the First Year of Research
Paper: Proteomics-Based Insights Into the SARS-CoV-2–Mediated COVID-19 Pandemic: A Review of the First Year of Research. Jeremy L. Praissman, et al. Mol Cell Proteomics. 2021;20:100103. PMC8176883, F3
Possible Homo sapiens genes, matched automatically to the figure's text: CAT, RTCA, GIGYF2, MYH9

Caption: The SARS-CoV-2 viral life cycle and selected host proteins involved. The viral life cycle is displayed proceeding from host cell entry through new virion synthesis, packaging, and export. Host cell proteins are labeled in green, and SARS-CoV-2 proteins are labeled in blue. Red arrows (→) indicate protease cleavage. The representation of virus shows ribonucleoproteins (RNPs) (consisting of five dimers of N) in the tetrahedral geometry recently reported (Yao et al. ()). This article reported an average of 26 ± 15 copies of prefusion S per virion and 26 ± RNPs per virion. The life cycle in a given cell begins with host cell entry mediated by ACE2 (the receptor), TMPRSS2 (or alternatively CatB/L—CSTB/CTSL—fusion priming enzymes), and proceeds with trafficking through endosomes. Endosomal maturation required for viral–host–cell membrane fusion involves the proteins PIKfyve and TPC2. After fusion and uncoating of the viral RNA, the replication-transcription complex is expressed, and new viral genomic RNAs (gRNAs, + and − sense) and subgenomic RNAs (sgRNAs, + and − sense) are produced. The translation of viral proteins and modulation of host protein translation is affected by protein–protein interactions (Nsp2-eIFE2/GIGYF2, Nsp9-eIF4H, and N-LARP1 are shown) and signaling. New virion structural protein N is phosphorylated (CK2, PKC, and CDK), forms RNPs, winds gRNAs, and collects at the ERGIC membrane for envelopment. Viral proteins E, M, and S traffic through the secretory pathway for further processing including addition of glycans. Filopodia formation is enhanced (proposed to be CK2 driven by Bouhaddou et al. ()) and may improve transmission of egressing virus between cells. ACE2, angiotensin-converting enzyme 2; CTSL, cathepsin L; ERGIC, endoplasmic reticulum golgi intermediate compartment; SARS-CoV-2, severe acute respiratory syndrome coronavirus 2; TMPRSS2, transmembrane serine protease 2.
